Possible Homo sapiens genes, matched automatically to the figure's text: ADCY2, ADCY3, ADCY5, ADCY6, ADCY8, ADCY9, ADCY10, ADCY4, ADCY1, ADCY7, PIEZO2, CTRC

Caption: Schematic representation of NR2B-mediated Epac1-Piezo2 signaling pathway possibly participating in the mechanical allodynia of BCP. In the mouse model of BCP, peripheral nociceptive stimulation leads to the activation of GPCRs in DRG neurons which triggers the conversion of ATP into cAMP. As an important second messenger, cAMP directly activates Epac1 protein and then regulates the activity of NR2B-containing NMDA receptors. Activated NMDA receptors cause a significant increase in [Ca2+]i through multiple ways, such as the directly influx of calcium ions, CICR and VGCC. Various calcium-dependent protein kinases (such as ERK or CaMK) may be subsequently activated. On the one hand, the synthesis of Piezo2 mRNA or protein is increased; on the other hand, phosphorylation of Piezo2 enhances its function which mediate large amount of cations influx. Based on these mechanisms, the excitability of neurons continues to escalate and ultimately increases the transmission of peripheral nociceptive signals to the center, which leads to the production and maintenance of mechanical hyperalgesia in BCP. GPCRs, G protein-coupled receptors; ATP, adenosine triphosphate; cAMP, cyclic adenosine monophosphate; DRG, dorsal root ganglion; CICR, calcium-induced calcium release; VGCC, voltage-gated calcium channel; ERK, extracellular-signal regulated kinase; CaMK, calmodulin-dependent kinase.
Paper: Dorsal root ganglia NR2B-mediated Epac1-Piezo2 signaling pathway contributes to mechanical allodynia of bone cancer pain. Kun Ni, et al. Oncol Lett. 2021 Apr;21(4):338. PMC7933748, F5
Pathway figure: NR2B-mediated Epac1-Piezo2 signaling pathway possibly participating in the mechanical allodynia of BCP
